Reaction: CMP-N-acetylneuraminate + Lactosylceramide <=> CMP + GM3
KEGG reaction R05937

[Equation]
CMP-N-acetylneuraminate + Lactosylceramide <=> CMP + GM3

[Pathways]
  Glycosphingolipid biosynthesis - ganglio series (map00604)
  Metabolic pathways (map01100)

[Modules]
  Glycosphingolipid biosynthesis, ganglio series, LacCer => GT3 (M00069)

[Enzymes]
  2.4.99.10 Transferred to (EC 2.4.3.9)

[Orthologs]
  lactosylceramide alpha-2,3-sialyltransferase (sialyltransferase 9) (ST3GAL5, K03370): human ST3GAL5

[Comment]
  Same as: R03488
